Henipavirus fusion glycoprotein F0
KEGG ortholog K24547
Symbol: F

## Functional classification
- KEGG Orthology (KO) > Brite Hierarchies > Viral protein families > Viral proteins
- KEGG Orthology (KO) > Brite Hierarchies > Viral protein families > Viral fusion proteins
- Viral proteins > -ssRNA viruses > Henipavirus
- Viral fusion proteins > Class I fusion proteins > Paramyxoviridae

## References
- Gould AR. Comparison of the deduced matrix and fusion protein sequences of equine morbillivirus with cognate genes of the Paramyxoviridae. Virus Res 43:17-31 (1996) PMID:8822631
- Cifuentes-Munoz N et al. Mutations in the Transmembrane Domain and Cytoplasmic Tail of Hendra Virus Fusion Protein Disrupt Virus-Like-Particle Assembly. J Virol 91:e00152-17 (2017) PMID:28468881
